GINsim logical model, repository ozlembahar/devo-grn: Mar2023


Species
- Epidermal growth factor receptor: symbol Egfr; levels 0-1; fixed. DER (Drosophila Epidermal growth factor Receptor homolog), has been shown to fulfill multiple roles during  development. In the embryo, it plays a role in the establishment of ventral ectodermal fates and differentiation of the midline glial cells (Raz and Shilo, 1991, 1992), Malpighian tubule development (Baumann and Skaer, 1993), germ-band retraction, and head development (Schejter and Shilo, 1989; Clifford and Schiipbach 1990).  During imaginal disc development, DER was shown to be essential for the proliferation of disc cells (Clifford and  Schfpbach, 1990), vein and bristle formation in t
- pGro: levels 0-1
- Wg: levels 0-1; fixed
- Hh: levels 0-1; fixed
- Dr: levels 0-1. ﻿where the msh domain is patterned due to repression of dpp  Transient: The initial msh expression in the dorsal neuroectoderm was transient and largely disappeared by late stage 9  ﻿Strong repression of ind in dorsal neuro- ectodermal cells near the epidermal source of Dpp relieves Ind-dependent repression ofmsh in adorsal-most stripe ofneuroectodermal cells. Con- sistent with these genetic findings, biochemical studies have identified SEs mediating BMP re- pression in cis-regulatory modules (CRMs) of the msh versus ind genes. Mad/Med/Shn complexes bind with higher affinity to an SE site in t
- ind: levels 0-1
- vnd: levels 0-1. ﻿﻿vnd begins to exert its influence on Nb specification as early as the proneural cluster ﻿stage as, in addition to activation of AS-C (Skeath et al. 1994), it also controls activation of two other genes, hkb and svp, in the proneural clusters.   We find that in vnd embryos, intermediate column markers are ectopically expressed in the ventral column. Ind is detected in both ventral and intermediate column neuroectoderm (Fig. 3B; Table 1) and neuroblasts (Fig. 3E; Table 1), although because some ventral neuroblasts do not form in vnd embryos, the intermediate column neu- roblasts often shift to
- en: levels 0-1
- wg: levels 0-1. ﻿Li, X,, and Nol], M. (2993). Role of the goosebezry gene in Drosw~hila ernbryos: Maintenance of wiug/es's expression by a wingles.~-gooseb¢r±y autoregulatory loop. EMBO [ 12, 4499-- 4509.
- gsb: levels 0-1. ﻿Li, X,, and Nol], M. (2993). Role of the goosebezry gene in Drosw~hila ernbryos: Maintenance of wiug/es's expression by a wingles.~-gooseb¢r±y autoregulatory loop. EMBO [ 12, 4499-- 4509.  ﻿The gsb locus contains two genes, gsb-distal (gsb-d) and gsb-proximal (gsb-p), that encode nuclear homeodomain/paired box transcription factors (Bopp et al., 1986). Both gsb genes are expressed in neuroectoderm and neuroblasts of row 5 and row 6, as well as in NB 7-1 (Gutjahr et al., 1993; Zhang et al., 1994; Broadus et al., 1995). gsb is required to maintain wg expression in row 5 (Li and Noll, 1993), and
- svp: levels 0-1. ﻿vnd controls activation of two other genes, hkb and svp, in the proneural clusters doi:10.1101/gad.12.22.3613Genes & Dev. 1998. 12: 3613-3624Cold Spring Harbor Laboratory Press ﻿normal svp expression is lack- ing in the mutant in the ventral proneural cluster c5-2 (A,B), also lacking is a svp- expressing Nb 5-2 (C,D); at stage 10, all the svp-expressing ventral Nbs 4-1, 5-2, and 7-1 are missing (E,F).  ﻿Gsb: the row 5 neuroblast 5-2 (arrowhead) expresses svp-lacZ (c) and divides asymmetrically (inset, c) multiple times. In gsb- embryos, both row 3 (arrow) and row 5 (arrowhead) medial neurobla
- ac: levels 0-1. ﻿﻿﻿﻿Arm and dTcf regulate the transcriptional activation of numerous target genes such as ﻿achaete (ac) (https://doi.org/10.1371/journal.pone.0003893)  Achaete (Ac) is repressed in the neurecto- derm and neuroblasts by Ind. We find that the ac protein is first expressed in a segmentally repeating pattern of clusters of 5-7 ectodermal cells arranged in columns along the ventral neuroectoderm. Even though 5-7 cells initially express ac protein only one, the NB, retains ac protein expression, while the other cells rapidly lose ac protein expression.    Genetic interaction and molecular experiment
- NB7_4: levels 0-1. Beginning at stage 10, msh expression was re-initiated in many dorsal S3-S5 NBs and their putative neuroectodermal proneural clusters
- NB7_1: levels 0-1. ﻿Targeted ectopic expression of Vnd promotes ventral-like fates in intermediate and dorsal Nbs and in their progeny
- NB5_6: levels 0-1
- NB5_3: levels 0-1. ﻿Loss of ind function results in loss of intermediate-column neuroblasts and intermediate-column-derived neurons
- NB5_2: levels 0-1
- NB6_2: levels 0-1
- Patched: symbol Ptc; levels 0-1. ﻿Hidalgo, A. and Ingham, P. (1990). Cell patterning in the Drosophila segment: spatial regulation of the segment polarity gene patched. Development 110, 291-301   In the embryo, the distribution of Hh is regulated by the receptor Patched (Ptc).  In the absence of Hh binding, Ptc suppresses the function of Smoothened (Smo) (Taipale et al., 2002).  ﻿Although Ptc represses gsb expression in row 4 cells, this regulatory interaction is absent in row 5 cells and both genes are expressed.  ﻿Although Ptc represses gsbexpression in row 4 cells, this regulatory interaction is absent in row 5 cells and b
- Ci: symbol Ci_act; levels 0-1. Cubitus interruptus (Ci) is the downstream transcription factor of Hh signalling (Hosono et al., 2003).  Ci exists in an activatory and an inhbitory forms.  Th node Ci here represents the activatory form. Hh signalling prmotes promotes the development of VM and FB via Ci (Azpiazu et al., 1996 ; Reichmann et al.,1998).
- Ci: symbol Ci_rep; levels 0-1. Cubitus interruptus (Ci) is the downstream transcription factor of Hh signalling (Hosono et al., 2003).  Ci exists in an activatory and an inhbitory forms.  Th node Ci here represents the activatory form. Hh signalling prmotes promotes the development of VM and FB via Ci (Azpiazu et al., 1996 ; Reichmann et al.,1998).
- Fz: levels 0-1
- Smo: levels 0-1
- Arm: levels 0-1
- Pan: levels 0-1
- Rolled or MAPK, dpERK: symbol Rl; levels 0-1. Rolled (RL) is essential to the proper functioning of the RAS signalling pathway. After phosphorylation by  DSOR1 and translocation in the nucleus, RL phosphorylates PNT, enabling it to activate pathway target genes.   Cells with a loss of function in rolled, as expected, produce the same cell-death phenotype as seen in an EGF loss of function [43]
- Pointed: symbol Pnt; levels 0-1
- Gro: levels 0-1
- hh: levels 0-1. ﻿Li, X,, and Nol], M. (2993). Role of the goosebezry gene in Drosw~hila ernbryos: Maintenance of wiug/es's expression by a wingles.~-gooseb¢r±y autoregulatory loop. EMBO [ 12, 4499-- 4509.
- hkb: levels 0-1. ﻿Li, X,, and Nol], M. (2993). Role of the goosebezry gene in Drosw~hila ernbryos: Maintenance of wiug/es's expression by a wingles.~-gooseb¢r±y autoregulatory loop. EMBO [ 12, 4499-- 4509.

Logical rules
- pGro: level 1 if Rl or pGro; otherwise 0
   inputs: Rolled or MAPK, dpERK (activates), pGro (activates)
- Dr: level 1 if not vnd and not ind; otherwise 0
   inputs: ind (inhibits), vnd (inhibits)
- ind: level 1 if not vnd and not Gro; otherwise 0
   inputs: vnd (inhibits), Gro (inhibits)
- vnd: level 1 if Pnt and not ind; otherwise 0
   inputs: Pointed (activates), ind (inhibits)
- en: level 1 if Pan; otherwise 0
   inputs: Pan (activates)
- wg: level 1 if Ci_act and not Ci_rep; otherwise 0
   inputs: Ci (Ci_act) (activates), Ci (Ci_rep) (inhibits)
- gsb: level 1 if not Ptc; otherwise 0
   inputs: Patched (inhibits)
- svp: level 1 if ac or ind or vnd; otherwise 0
   inputs: ind (activates), ac (activates), vnd (activates)
- ac: level 1 if Pan and not ind; otherwise 0
   inputs: Pan (activates), ind (inhibits)
- NB7_4: level 1 if en and ac and Dr and svp; otherwise 0
   inputs: svp (activates), en (activates), ac (activates), Dr (activates)
- NB7_1: level 1 if en and vnd and ac and gsb and svp; otherwise 0
   inputs: svp (activates), en (activates), ac (activates), gsb (activates), vnd (activates)
- NB5_6: level 1 if wg and Dr and gsb; otherwise 0
   inputs: wg (activates), Dr (activates), gsb (activates)
- NB5_3: level 1 if wg and ind and svp and gsb; otherwise 0
   inputs: wg (activates), svp (activates), ind (activates), gsb (activates)
- NB5_2: level 1 if wg and vnd and gsb and svp; otherwise 0
   inputs: wg (activates), svp (activates), gsb (activates), vnd (activates)
- NB6_2: level 1 if ind and en and gsb and svp; otherwise 0
   inputs: svp (activates), ind (activates), en (activates), gsb (activates)
- Patched: level 1 if not Hh; otherwise 0
   inputs: Hh (inhibits)
   PMID 12192414
- Ci (Ci_act): level 1 if Smo and not en; otherwise 0
   inputs: en (inhibits), Smo (activates)
   PMID 8985186, PMID 9435291
- Ci (Ci_rep): level 1 if not Smo and not en; otherwise 0
   inputs: en (inhibits), Smo (inhibits)
   PMID 8985186, PMID 9435291
- Fz: level 1 if Wg; otherwise 0
   inputs: Wg (activates)
- Smo: level 1 if not Ptc; otherwise 0
   inputs: Patched (inhibits)
- Arm: level 1 if Fz; otherwise 0
   inputs: Fz (activates)
- Pan: level 1 if Arm; otherwise 0
   inputs: Arm (activates)
- Rolled or MAPK, dpERK: level 1 if Egfr; otherwise 0
   inputs: Epidermal growth factor receptor (activates)
   PMID 16600911
- Pointed: level 1 if Rl; otherwise 0
   inputs: Rolled or MAPK, dpERK (activates)
- Gro: level 1 if not pGro; otherwise 0
   inputs: pGro (inhibits)
- hh: level 1 if not Ci_rep and en; otherwise 0
   inputs: en (activates), Ci (Ci_rep) (inhibits)
- hkb: level 1 if not Gro and not gsb; otherwise 0
   inputs: gsb (inhibits), Gro (inhibits)